Trinitrotoluene
Oncorhynchus mykiss, Comparative Toxicogenomics Database, MeSH D014303

Trinitrotoluene results in increased activity of protein:
- GSR (PMID 15820102)
